TM7SF2 (Delta(14)-sterol reductase TM7SF2, O76062), Homo sapiens
============================================================

Lipid metabolism enzyme curated in SwissLipids (SLP:000001237). Curated reactions: 1.

1. 5alpha-cholest-8,14-dien-3beta-ol + NADPH + H+ => NADP+ + 5alpha-cholest-8-en-3beta-ol (RHEA:46457)